Left side:
- 17beta-estradiol 17-O-(beta-D-glucuronate) [17β-estradiol 17-glucosiduronate] (outside): CHEBI:82961; formula C24H31O8, charge -1; SMILES C[C@]12CC[C@@H]3c4ccc(O)cc4CC[C@H]3[C@@H]1CC[C@@H]2O[C@@H]1O[C@H](C(=O)[O-])[C@@H](O)[C@H](O)[C@H]1O
- glutarate [glutarate(2−)] (inside): CHEBI:30921; formula C5H6O4, charge -2; SMILES O=C([O-])CCCC(=O)[O-]
Right side:
- 17beta-estradiol 17-O-(beta-D-glucuronate) [17β-estradiol 17-glucosiduronate] (inside): CHEBI:82961; formula C24H31O8, charge -1; SMILES C[C@]12CC[C@@H]3c4ccc(O)cc4CC[C@H]3[C@@H]1CC[C@@H]2O[C@@H]1O[C@H](C(=O)[O-])[C@@H](O)[C@H](O)[C@H]1O
- glutarate [glutarate(2−)] (outside): CHEBI:30921; formula C5H6O4, charge -2; SMILES O=C([O-])CCCC(=O)[O-]
Reaction SMILES (left to right): [H][C@@]12CCC3=C(C=CC(O)=C3)[C@@]1([H])CC[C@]1(C)[C@@H](O[C@@H]3O[C@H](C(=O)[O-])[C@@H](O)[C@H](O)[C@H]3O)CC[C@@]21[H].O=C([O-])CCCC(=O)[O-]>>[H][C@@]12CCC3=C(C=CC(O)=C3)[C@@]1([H])CC[C@]1(C)[C@@H](O[C@@H]3O[C@H](C(=O)[O-])[C@@H](O)[C@H](O)[C@H]3O)CC[C@@]21[H].O=C([O-])CCCC(=O)[O-]
Status: approved, transport across a membrane, chemically balanced.

Enzymes curated in Swiss-Prot (6 proteins, 6 organisms):
- Homo sapiens (Human): SLC22A24, Steroid transmembrane transporter SLC22A24 (Q8N4F4; experimental; PMID:31553721)
- Equus caballus (Horse): SLC22A24, Steroid transmembrane transporter SLC22A24 (A0A3Q2IDB4; curator inference; PMID:31553721)
- Microcebus murinus (Gray mouse lemur) (Lemur murinus): SLC22A24, Steroid transmembrane transporter SLC22A24 (A0A8B7HA97; curator inference; PMID:31553721)
- Oryctolagus cuniculus (Rabbit): SLC22A24, Steroid transmembrane transporter SLC22A24 (G1SZD9; curator inference; PMID:31553721)
- Pongo abelii (Sumatran orangutan) (Pongo pygmaeus abelii): SLC22A24, Steroid transmembrane transporter SLC22A24 (Q5RC45; by similarity)
- Rattus norvegicus (Rat): Slc22a24, Steroid transmembrane transporter SLC22A24 (Q76M99; curator inference; PMID:31553721)

Literature: PMID:31553721

These participants make up RHEA:72155: 17beta-estradiol 17-O-(beta-D-glucuronate)(out) + glutarate(in) = 17beta-estradiol 17-O-(beta-D-glucuronate)(in) + glutarate(out)
